microRNA: hsa-miR-4719
Species: Homo sapiens
Database: miRTarBase
Content: experimentally tested microRNA to target interactions; genes are those of the organism named

Weak evidence from HITS-CLIP, PMID 19536157 (10):
CCNO, CDH7, DCC, DNAJC9, LMBR1, RAD54L2, RNF145, SETDB2, SIGLEC14, ZWILCH

Weak evidence from HITS-CLIP, PMID 21572407 (1):
- GREB1L (GREB1 like retinoic acid receptor coactivator)

Weak evidence from HITS-CLIP, PMID 23313552 (6):
- PACRGL (parkin coregulated like)
- CPNE8 (copine 8)
- MAL2 (mal, T cell differentiation protein 2)
- TARP (TCR gamma alternate reading frame protein)
- HNRNPA1L2 (heterogeneous nuclear ribonucleoprotein A1 like 2)
- HNRNPA1 (heterogeneous nuclear ribonucleoprotein A1)

Weak evidence from HITS-CLIP, PMID 23706177 (2):
OLR1 RS1

Weak evidence from HITS-CLIP, PMID 23824327 (51):
RBM25 PRKAA2 ZC3H12C HUNK QSOX2 CTTNBP2NL DOCK5 MARCHF5 ZBTB43 WDR72 PHKA1 MAPK14 ZKSCAN4 IGFBP5 CDKL2 BPNT2 KIAA1549L HBEGF VPS52 PDGFRA BTBD9 MOSMO PRLR LANCL3 PPM1A
TAL1 GABPB1 PLXNC1 LYRM7 NPTX1 SOS2 ZPR1 ZNF878 TFCP2 NKX3-2 DHRS3 MSI1 PSD4 TMC7 DHODH TFAM ZNF80 ABCC12 BACH1 KIAA1958 TPI1 GNAI1 SLC36A1 NECAB1 ZDHHC5
RLIG1

Weak evidence from HITS-CLIP, PMID 27418678 (1):
IGF2R

Weak evidence from PAR-CLIP, HITS-CLIP, PMID 21572407 (3):
HOOK1, SLC12A2, VEGFA

Weak evidence from PAR-CLIP, PMID 20371350 (13):
AGO2, CBX2, CLIP4, COASY, HNRNPL, KAT7, LRRC8A, MED26, PAFAH1B2, PHEX, PPP2R2A, REST, YWHAQ

Weak evidence from PAR-CLIP, PMID 21572407 (12):
PNMA2, MSMO1, MED29, AKAP8, NRAS, MGAT4C, FNIP1, PDZRN4, AKAP1, KLHL15, LRRFIP2, GNL3

Weak evidence from PAR-CLIP, PMID 22012620 (16):
- PGAP4 (post-GPI attachment to proteins GalNAc transferase 4)
- USP51 (ubiquitin specific peptidase 51)
- CENPA (centromere protein A)
- FAT3 (FAT atypical cadherin 3)
- CPEB2 (cytoplasmic polyadenylation element binding protein 2)
- TP53INP1 (tumor protein p53 inducible nuclear protein 1)
- TAF1D (TATA-box binding protein associated factor, RNA polymerase I subunit D)
- SYT4 (synaptotagmin 4)
- SRARP (steroid receptor associated and regulated protein)
- OCIAD1 (OCIA domain containing 1)
- SLC28A2 (solute carrier family 28 member 2)
- MAGEL2 (MAGE family member L2)
- HOXD1 (homeobox D1)
- MBOAT2 (membrane bound glycerophospholipid O-acyltransferase 2)
- THBS2 (thrombospondin 2)
- CCSER2 (coiled-coil serine rich protein 2)

Weak evidence from PAR-CLIP, PMID 22100165 (3):
NEU3, NUDT12, PRNP

Weak evidence from PAR-CLIP, PMID 22291592 (2):
- HNRNPA3 (heterogeneous nuclear ribonucleoprotein A3)
- NCBP3 (nuclear cap binding subunit 3)

Weak evidence from PAR-CLIP, PMID 23446348 (8):
GRM5, LIN54, LRRC2, MAP1B, MYO6, RAB1A, TENT4A, ZBTB34

Weak evidence from PAR-CLIP, PMID 23592263 (12):
ADISSP, SMARCD1, ZNF432, SLC16A1, TUBB2A, PEG10, NIN, PANK3, CAND1, CHST11, RREB1, SSPN

Weak evidence from PAR-CLIP, PMID 24398324 (4):
PPP4R3A ZNF460 PRRG4 CLDN12

Weak evidence from PAR-CLIP, PMID 26701625 (4):
CCDC127, CDKN1A, SMG8, TUBB

Weak evidence from PAR-CLIP, PMID 27292025 (6):
ARL6IP1, ATL2, COX8A, GNL3L, PHAF1, RPL41
